Organism: Homo sapiens
Source: Surfaceome, subclasses

Members (5):
SERINC1, SERINC2, SERINC3, SERINC4, SERINC5

Category: Other_transporters;SERINC